Pathway figure: p53 signaling pathway
Paper: Comparison of tumor related signaling pathways with known compounds to determine potential agents for lung adenocarcinoma. Song Xu, et al. Thorac Cancer. 2018 Aug;9(8):974-988. PMC6068465, F5
Possible Homo sapiens genes, matched automatically to the figure's text: ATM, ATR, FAS, BID, E2F1, MYC, BAX, PIGS, CASP3, PERP, TSC2, PTEN, MDM2, SIAH1

Caption: p53 signaling pathway. The red star indicates differentially expressed genes of lung adenocarcinoma enriched in the p53 signaling pathway.
